Pathway figure: ROS-induced cellular signalling in cancer cells
Paper: KRAS and NRF2 drive metabolic reprogramming in pancreatic cancer cells: the influence of oxidative and nitrosatice stress. Valentina Rapozzi, et al. Front Cell Dev Biol. 2025;13(NA). PMC12187747, F2
Automatic matches of the figure's words to Homo sapiens gene names (unchecked): PTEN, BAD, BAX, SRC, PDK1, GSTP1, SRXN1

Caption: (A) ROS-induced cellular signalling in cancer cells. Non-toxic levels of ROS induce the phosphorylation and activation of PI3P/AKT and MAPK/ERK1/2 and the simultaneous inactivation of protein tyrosine phosphatases (PTPs) and lipid phosphatase, resulting in the inhibition of proapoptotic genes and the stimulation of cell growth and survival. ROS also activates the PDK1/NF-kB signalling pathway, leading to survival and proliferation. In contrast, overproduction of ROS leads to toxic oxidative stress, which activates Bak (Bcl-2 homologue antagonist/killer) and Bax (Bcl-2-associated X protein), which are pro-apoptotic members of the Bcl-2 protein family that regulate apoptosis and in particular the intrinsic (mitochrondrial) apoptosis pathway. Bax and Bak form pores in the outer mitochrondrial membrane that allow the release of cytochrome c into the cytoplasm. Cytochrome c induces the formation of the apoptosome, which activates caspase 9, which in turn activates executioner caspases 3 and 7; (B) PTPs and PTEN have a Cys residue in the active site in a thiolate state, which is susceptible to oxidation. The thiolate can be oxidised to sulfenate (-SOH), sulfinate (-SO2H) or sulfonate (-SO3H) depending on the H2O2 concentration. The Cys in the active site can also form disulfides, either with GSH, a reaction catalysed by GSTP1, or with another thiol in the active site, forming a disulphide bridge. These oxidative modifications inactivate the phosphatases and thereby enhance the MAPK/ERK and PKB/AKT pathways. The oxidative inactivation to sulfenate or sulfinate can be reversed by the antioxidant systems TXN1 or SRXN1. This restores phosphatase activity and promotes suppression of the MAPK/ERK and PKB/AKT signalling pathways. Similarly, Cys in the active site that have formed S-glutathionylation or have formed a disulfide bridge can be reversed by the enzyme glutaredoxin (GRX) (catalyses the reversible reduction of glutathione-protein mixed disulfide) or the TRX system. The oxidation of Cys in the active centre to a sulfonate state is irreversible (right) and the altered protein is degraded
